Protein: RYR1 (ryanodine receptor 1)
Species: Oryctolagus cuniculus
Database: PhosphoSitePlus regulatory sites
Protein type: Channel, calcium; Membrane protein, integral; Membrane protein, multi-pass; Transporter; Transporter, ion channel
UniProt: P11716

Modified sites with a known effect (1):
- S2843 phosphorylation: KKKTRKIsQTAQTYD | function: molecular association, regulation | protein binding: CAMK2B (induced) | note: 20% reduction in binding with S2843A mutant | PMID 22913516
